MNXR183138: reaction in the MetaNetX namespace

Reaction: (Glc)1(Glc-1,5-lactone)1 + a quinol = C15602 + D-cellobiose
Not balanced or not checked.
Compounds:
- (Glc)1(Glc-1,5-lactone)1 (MNXM174041; seedM:cpd21694)
- a quinol (MNXM4100; metacycM:Reduced-Quinones), C6H2O2*4, charge 0, SMILES [*]C1=C([*])C(O)=C([*])C([*])=C1O
- C15602 (MNXM496895; seedM:cpd19168)
- D-cellobiose (MNXM726888; chebi:17057), C12H22O11, charge 0, SMILES OC[C@H]1O[C@@H](O[C@H]2[C@H](O)[C@@H](O)C(O)O[C@@H]2CO)[C@H](O)[C@@H](O)[C@@H]1O

The same reaction in each source database:
- ModelSEED rxn39674: CELB + C15602 = (Glc)1(Glc-1,5-lactone)1 + p-Hydroquinone
